# AT5G286660 regulon

Organism: Arabidopsis thaliana
Source: AGRIS AtRegNet

Targets (1):
- CCoAOMT1 (AT4G34050), S-adenosyl-L-methionine-dependent methyltransferases superfamily protein: direct
